# Prasinovirus endonuclease
KEGG ortholog K27549

Functional classification
* KEGG Orthology (KO) > Not Included in Pathway or Brite > Unclassified: genetic information processing > Viral proteins
